Clavulanic Acid
Homo sapiens, Comparative Toxicogenomics Database, MeSH D019818

Clavulanic Acid results in increased expression of mRNA:
- ABCC2, AKR1B10, FGF19, G6PD, GCLC, GCLM, GPX2, GSR, ME1, NR0B2, TKT, TXNRD1 (PMID 34767876)
- CXCL8, EREG, IL1A, IL1B, IL24, MET, SLC7A11, SLPI, TNFAIP6 (PMID 32816093)

Clavulanic Acid results in decreased expression of mRNA:
- ABCB11, ABCB4, ABCG5, ADH1A, CYP27A1, CYP7A1, CYP8B1, LSS, MVK, SCD, SLC10A1, SLC51A, SREBF1 (PMID 34767876)
- CXCL8, EREG, IL24, SLC7A11 (PMID 32816093)

Interactions in context:
- Clavulanic Acid inhibits the reaction [GW 4064 results in increased expression of ABCB11 mRNA] (PMID 34767876)
- Clavulanic Acid inhibits the reaction [GW 4064 results in increased expression of ABCG5 mRNA] (PMID 34767876)
- GW 4064 inhibits the reaction [Clavulanic Acid results in decreased expression of ABCG5 mRNA] (PMID 34767876)
- Clavulanic Acid inhibits the reaction [GW 4064 results in increased expression of ADH1A mRNA] (PMID 34767876)
- GW 4064 inhibits the reaction [Clavulanic Acid results in decreased expression of ADH1A mRNA] (PMID 34767876)
- Clavulanic Acid inhibits the reaction [GW 4064 results in increased expression of SLC51A mRNA] (PMID 34767876)

Effects on cell and tissue processes:
- Clavulanic Acid results in decreased bile acid metabolic process, in Hepatocytes, Cells, Cultured (PMID 34767876)
- [Clavulanic Acid results in decreased bile acid metabolic process] which results in decreased abundance of Chenodeoxycholic Acid, in Hepatocytes, Cells, Cultured (PMID 34767876)
- [Clavulanic Acid results in decreased bile acid metabolic process] which results in decreased abundance of Cholic Acid, in Hepatocytes, Cells, Cultured (PMID 34767876)
- [Clavulanic Acid results in decreased bile acid metabolic process] which results in decreased abundance of Glycochenodeoxycholic Acid, in Hepatocytes, Cells, Cultured (PMID 34767876)
- [Clavulanic Acid results in decreased bile acid metabolic process] which results in decreased abundance of Glycocholic Acid, in Hepatocytes, Cells, Cultured (PMID 34767876)
- Amoxicillin affects the reaction [Clavulanic Acid results in decreased cellular metabolic process], in Hepatocytes, Cells, Cultured (PMID 34767876)
- Amoxicillin promotes the reaction [Clavulanic Acid results in decreased cellular metabolic process], in Hep G2 Cells (PMID 34767876)
- Clavulanic Acid results in decreased cellular metabolic process, in Hepatocytes, Cells, Cultured (PMID 34767876)
- Clavulanic Acid results in decreased cellular metabolic process, in Hep G2 Cells (PMID 34767876)
- Clavulanic Acid affects cholesterol metabolic process, in Hepatocytes, Cells, Cultured (PMID 34767876)
- [Clavulanic Acid affects cholesterol metabolic process] which results in decreased abundance of Cholesterol, in Hepatocytes, Cells, Cultured (PMID 34767876)
- Clavulanic Acid affects glutathione metabolic process, in Hepatocytes, Cells, Cultured (PMID 34767876)
- [Clavulanic Acid affects glutathione metabolic process] which results in decreased abundance of Glutathione, in Hepatocytes, Cells, Cultured (PMID 34767876)
- Clavulanic Acid affects reactive oxygen species metabolic process, in Hepatocytes, Cells, Cultured (PMID 34767876)
- [Clavulanic Acid affects reactive oxygen species metabolic process] which results in increased abundance of Reactive Oxygen Species, in Hepatocytes, Cells, Cultured (PMID 34767876)
